Reaction: 2-deoxy-alpha-D-ribose 1-phosphate (MNXM1108138) + guanine (MNXM733114) = 2'-deoxyguanosine (MNXM647) + phosphate (MNXM9)
Mass and charge balanced.
Compounds:
- 2-deoxy-alpha-D-ribose 1-phosphate (MNXM1108138; chebi:57259), C5H9O7P, charge -2, SMILES O=P([O-])([O-])O[C@@H]1C[C@H](O)[C@@H](CO)O1
- guanine (MNXM733114; chebi:16235), C5H5N5O, charge 0, SMILES NC1=NC2=C(N=CN2)C(=O)N1
- 2'-deoxyguanosine (MNXM647; chebi:17172), C10H13N5O4, charge 0, SMILES NC1=NC2=C(N=CN2[C@H]2C[C@H](O)[C@@H](CO)O2)C(=O)N1
- phosphate (MNXM9; chebi:43474), HO4P, charge -2, SMILES [H]OP(=O)([O-])[O-]

The same reaction in each source database:
- BiGG: 2-Deoxy-D-ribose 1-phosphate + Guanine = Deoxyguanosine + Phosphate
- BiGG: 2-Deoxy-D-ribose 1-phosphate + Guanine = Deoxyguanosine + H+ + Phosphate
- KEGG: Deoxyguanosine + Orthophosphate <=> Guanine + 2-Deoxy-D-ribose 1-phosphate
- MetaCyc: 2'-deoxyguanosine + phosphate <=> guanine + 2-deoxy-alpha-D-ribose 1-phosphate
- Rhea: 2'-deoxyguanosine + phosphate = 2-deoxy-alpha-D-ribose 1-phosphate + guanine
- SABIO-RK: Phosphate + Deoxyguanosine = Guanine + 2-Deoxy-D-ribose 1-phosphate
- ModelSEED: Phosphate + Deoxyguanosine = Guanine + deoxyribose-1-phosphate
- ModelSEED: Phosphate + Deoxyguanosine = Guanine + DEOXY-RIBOSE-1P
- VMH: hydrogenphosphate + Deoxyguanosine => 2-Deoxy-D-ribose 1-phosphate + Guanine

Names: Purine-nucleoside phosphorylase (Deoxyguanosine); deoxyguanosine:orthophosphate ribosyltransferase; Deoxyguanosine:orthophosphate ribosyltransferase; R01969; purine-nucleoside phosphorylase (Deoxyguanosine); purine-nucleosidephosphorylase-Deoxyguanosine; DEOXYGUANPHOSPHOR-RXN.c; rxn684_m; rxn684_v; purine-nucleoside phosphorylase; thymidine phosphorylase
EC numbers: 2.4.2.1 (purine-nucleoside phosphorylase); 2.4.2.4 (thymidine phosphorylase)
Source identifiers: BiGG PUNP4, BiGG PUNP4_1, KEGG R01969, MetaCyc DEOXYGUANPHOSPHOR-RXN, Rhea 27738, SABIO-RK 360, ModelSEED rxn01446, ModelSEED rxn19455, ModelSEED rxn32586, ModelSEED rxn32611, VMH PUNP4
MetaNetX MNXR146176
